CDP-diacylglycerol biosynthesis in Escherichia coli (strain 55989 / EAEC)

Class: Phospholipid metabolism

Sub-pathway: CDP-diacylglycerol from sn-glycerol 3-phosphate
Step 1 of 3: Glycerol-3-phosphate acyltransferase, gene plsB (EC55989_4533), UniProt B7LAY9, EC 2.3.1.15
  sn-glycerol 3-phosphate + an acyl-CoA = a 1-acyl-sn-glycero-3-phosphate + CoA [RHEA:15325]
  Location: Cell inner membrane; Peripheral membrane protein; Cytoplasmic side
  Evidence for the pathway: by sequence model
